Proteins that act on one lipid class (a kind of Glycerophospholipids), from SwissLipids.
SMILES: [O-]P([O-])(=O)OP([O-])(=O)OC[C@@H](COC([*])=O)OC([*])=O

Proteins acting on it or on its members in Saccharomyces cerevisiae (strain ATCC 204508 / S288c) (Baker's yeast): DPP1 (Diacylglycerol pyrophosphate phosphatase 1), LPP1 (Lipid phosphate phosphatase 1)

Name of this entry: 1,2-diacyl-sn-glycerol 3-diphosphate.